MNXR105782: Y+LAT2 Utilized transport

Reaction: L-valine [side 1] + Na(+) [side 1] + L-homoserine [side 2] = L-valine [side 2] + Na(+) [side 2] + L-homoserine [side 1]
Mass and charge balanced. Transport between compartments.
Compounds:
- L-valine (MNXM199; chebi:57762), C5H11NO2, charge 0, SMILES CC(C)[C@H]([NH3+])C(=O)[O-]
- Na(+) (MNXM27; chebi:29101), Na, charge 1, SMILES [Na+]
- L-homoserine (MNXM353; chebi:57476), C4H9NO3, charge 0, SMILES [NH3+][C@@H](CCO)C(=O)[O-]

The same reaction in each source database:
- BiGG r1865 (Y+LAT2 Utilized transport): Sodium [cytosol] + L-Valine [cytosol] + L-Homoserine [extracellular] = L-Homoserine [cytosol] + Sodium [extracellular] + L-Valine [extracellular]
- VMH r1865: Sodium [extracellular] + L-homoserine [cytosol] + L-valine [extracellular] => Sodium [cytosol] + L-homoserine [extracellular] + L-valine [cytosol]
